Text mining of the figure suggests these Homo sapiens genes: NME2

Caption: Macrolides and anthracyclines are clinically important drugs produced by streptomycetes. Both classes of natural products contain aminosugar moieties that are attached by glycosyltransferases (Gtfs) at a late stage in the biosynthetic pathway and are essential for biological activity (). These Gtfs are potentially useful for the combinatorial biosynthesis or chemoenzymatic synthesis of structurally novel compounds with new biological activities. For many years, however, all attempts to reconstitute the activity of these Gtfs in vitro failed. Then, in 2004, Liu and coworkers reported that DesVII, a TDP-D-desosaminyl tranferase involved in pikromycin biosynthesis, requires the presence of an “auxiliary protein”, DesVIII, encoded in the same gene cluster, to catalyze glycosyltransfer in vitro, although the role of DesVIII was not clear. Walsh and coworkers subsequently reported that AknS, a Gtf involved in the glycosylation of aklavinone, requires the presence of the DesVIII homolog, AknT, to effect glycosyltransfer in vitro. Walsh and coworkers proposed that AknT functions as a regulatory subunit that increases the catalytic activity of AknS by influencing substrate affinity. There is precedent for this hypothesis because a well-characterized eukaryotic glycosyltransferase, β-1,4-galactosyltransferase, contains a regulatory subunit that alters substrate affinity and selectivity.
Paper: In Vitro Reconstitution of EryCIII Activity for the Preparation of Unnatural Macrolides. Yanqiu Yuan, et al. J Am Chem Soc. ;127(41):14128-14129. PMC2525786, Scheme 1
Pathway figure: Macrolides and anthracyclines are clinically important drugs produced by streptomycetes
